EC 1.2.1.12: glyceraldehyde-3-phosphate dehydrogenase (phosphorylating) (BRENDA) (part 8 of 17)
Reaction: D-glyceraldehyde 3-phosphate + phosphate + NAD+ = 3-phospho-D-glyceroyl phosphate + NADH + H+
Names used in Mus musculus: D-glyceraldehyde-3-phosphate dehydrogenase [Boulatnikov 2008, Pretsch 2007, Margaryan 2015]; GAPDH [Boulatnikov 2008, Shalova 2007, Pretsch 2007, Bond 2017, Qvit 2016, Danshina 2016, Margaryan 2015]; GAPD (somatic isoenzyme of glyceraldehyde-3-phosphate dehydrogenase) [Kuravsky 2007]; GAPDS (sperm-specific isoenzyme of glyceraldehyde-3-phosphate dehydrogenase) [Kuravsky 2007]; glyceraldehyde-3-phosphate dehydrogenase [Bond 2017, Qvit 2016]; GAPDHS [Danshina 2016]; glyceraldehyde 3-phosphate dehydrogenase [Danshina 2016]; glyceraldehyde 3-phosphate dehydrogenase-S [Danshina 2016]; somatic glyceraldehyde 3-phosphate dehydrogenase [Danshina 2016]; sperm-specific glyceraldehyde 3-phosphate dehydrogenase [Danshina 2016]; glyceraldehyde-3-phosphate dehydrogenase-spermatogenic protein GAPDHS [Margaryan 2015]

Protein in Corynebacterium glutamicum: gap (Q01651) [Komati Reddy 2015, Bommareddy 2014a]; gap (Q01651) (containing the point mutation Q298G in the lysC gene and mutation N917G in the ppc gene) [Bommareddy 2014b]
Natural substrates and products in Corynebacterium glutamicum: D-glyceraldehyde 3-phosphate + phosphate + NAD+ -> 3-phospho-D-glyceroyl phosphate + NADH + H+ [Bommareddy 2014b]
Substrates and products in Corynebacterium glutamicum: D-glyceraldehyde 3-phosphate + phosphate + NAD+ -> 3-phospho-D-glyceroyl phosphate + NADH + H+ [Bommareddy 2014a]; D-glyceraldehyde 3-phosphate + phosphate + NADP+ -> 3-phospho-D-glyceroyl phosphate + NADPH + H+ [Bommareddy 2014a]
Cofactors in Corynebacterium glutamicum: NAD+ [Bommareddy 2014a]; NADP+ (no cofactor for wild-type) [Bommareddy 2014a]; the wild-type enzyme shows no activity with NADP+. The carboxylate group of Asp35 forms a network of hydrogen bonds with the 2' and 3-hydroxylgroups of the adenosine ribose ring of NAD+. This seems to be a critical factor to discriminate against the 2'-phosphate group of NADP+, because of electrostatic repulsion between the carboxylate group and phosphate group. Mutation of residues D35, L36, T37, and P192 alters the enzyme's cofactor specificity. Molecular docking and modelling [Bommareddy 2014b]; NAD+ (absolutely specific for) [Bommareddy 2014b]
KM in Corynebacterium glutamicum: 0.048 mM for NAD+ (wild-type, pH 8.5, 25°C) [Bommareddy 2014a]; 0.058 mM for NAD+ (mutant D35G/L36T/P192S, pH 8.5, 25°C) [Bommareddy 2014a]; 0.07 mM for NADP+ (mutant D35G/L36T/T37K/P192S, pH 8.5, 25°C) [Bommareddy 2014a]; 0.1 mM for NADP+ (mutant D35G/L36T/P192S, pH 8.5, 25°C) [Bommareddy 2014a]; 0.1 mM for NADP+ (mutant D35G/L36T/T37K, pH 8.5, 25°C) [Bommareddy 2014a]; 0.1 mM for NAD+ (mutant D35G/L36T/T37K/P192S, pH 8.5, 25°C) [Bommareddy 2014a]; 0.14 mM for NAD+ (mutant L36T, pH 8.5, 25°C) [Bommareddy 2014a]; 0.47 mM for NAD+ (mutant D35G/L36T/T37K, pH 8.5, 25°C) [Bommareddy 2014a]; 0.54 mM for NAD+ (mutant D35G, pH 8.5, 25°C) [Bommareddy 2014a]; 0.83 mM for NADP+ (mutant D35G, pH 8.5, 25°C) [Bommareddy 2014a]; 1.46 mM for NADP+ (mutant L36T, pH 8.5, 25°C) [Bommareddy 2014a]; 0.048 mM for NAD+ (pH 8.0, 25°C, recombinant wild-type enzyme) [Bommareddy 2014b]; 0.058 mM for NAD+ (pH 8.0, 25°C, recombinant mutant D35G/L36T/P192S) [Bommareddy 2014b]; 0.1 mM for NAD+ (pH 8.0, 25°C, recombinant mutant D35G/L36T/T37K/P192S) [Bommareddy 2014b]; 0.14 mM for NAD+ (pH 8.0, 25°C, recombinant mutant L36T) [Bommareddy 2014b]; 0.47 mM for NAD+ (pH 8.0, 25°C, recombinant mutant D35G/L36T/T37K) [Bommareddy 2014b]; 0.54 mM for NAD+ (pH 8.0, 25°C, recombinant mutant D35G) [Bommareddy 2014b]
kcat in Corynebacterium glutamicum: 1.45 s-1 for NAD+ (mutant L36T, pH 8.5, 25°C) [Bommareddy 2014a]; 1.58 s-1 for NADP+ (mutant L36T, pH 8.5, 25°C) [Bommareddy 2014a]; 2.73 s-1 for NAD+ (mutant D35G/L36T/T37K/P192S, pH 8.5, 25°C) [Bommareddy 2014a]; 2.87 s-1 for NAD+ (mutant D35G/L36T/P192S, pH 8.5, 25°C) [Bommareddy 2014a]; 2.97 s-1 for NADP+ (mutant D35G, pH 8.5, 25°C) [Bommareddy 2014a]; 4.2 s-1 for NAD+ (mutant D35G/L36T/T37K, pH 8.5, 25°C) [Bommareddy 2014a]; 6.37 s-1 for NAD+ (mutant D35G, pH 8.5, 25°C) [Bommareddy 2014a]; 6.45 s-1 for NAD+ (wild-type, pH 8.5, 25°C) [Bommareddy 2014a]; 6.48 s-1 for NADP+ (mutant D35G/L36T/P192S, pH 8.5, 25°C) [Bommareddy 2014a]; 7.13 s-1 for NADP+ (mutant D35G/L36T/T37K/P192S, pH 8.5, 25°C) [Bommareddy 2014a]; 8 s-1 for NADP+ (mutant D35G/L36T/T37K, pH 8.5, 25°C) [Bommareddy 2014a]; 1.45 s-1 for NAD+ (pH 8.0, 25°C, recombinant mutant L36T) [Bommareddy 2014b]; 2.73 s-1 for NAD+ (pH 8.0, 25°C, recombinant mutant D35G/L36T/T37K/P192S) [Bommareddy 2014b]; 2.87 s-1 for NAD+ (pH 8.0, 25°C, recombinant mutant D35G/L36T/P192S) [Bommareddy 2014b]; 4.2 s-1 for NAD+ (pH 8.0, 25°C, recombinant mutant D35G/L36T/T37K) [Bommareddy 2014b]; 6.37 s-1 for NAD+ (pH 8.0, 25°C, recombinant mutant D35G) [Bommareddy 2014b]; 6.45 s-1 for NAD+ (pH 8.0, 25°C, recombinant wild-type enzyme) [Bommareddy 2014b]
kcat/KM in Corynebacterium glutamicum: 1.1 mM-1 s-1 for NADP+ (mutant L36T, pH 8.5, 25°C) [Bommareddy 2014a]; 3.6 mM-1 s-1 for NADP+ (mutant D35G, pH 8.5, 25°C) [Bommareddy 2014a]; 8.9 mM-1 s-1 for NAD+ (mutant D35G/L36T/T37K, pH 8.5, 25°C) [Bommareddy 2014a]; 10.3 mM-1 s-1 for NAD+ (mutant L36T, pH 8.5, 25°C) [Bommareddy 2014a]; 11.8 mM-1 s-1 for NAD+ (mutant D35G, pH 8.5, 25°C) [Bommareddy 2014a]; 27.3 mM-1 s-1 for NAD+ (mutant D35G/L36T/T37K/P192S, pH 8.5, 25°C) [Bommareddy 2014a]; 49.2 mM-1 s-1 for NAD+ (mutant D35G/L36T/P192S, pH 8.5, 25°C) [Bommareddy 2014a]; 64.75 mM-1 s-1 for NADP+ (mutant D35G/L36T/P192S, pH 8.5, 25°C) [Bommareddy 2014a]; 80 mM-1 s-1 for NADP+ (mutant D35G/L36T/T37K, pH 8.5, 25°C) [Bommareddy 2014a]; 97.8 mM-1 s-1 for NADP+ (mutant D35G/L36T/T37K/P192S, pH 8.5, 25°C) [Bommareddy 2014a]; 134.4 mM-1 s-1 for NAD+ (wild-type, pH 8.5, 25°C) [Bommareddy 2014a]; 8.94 mM-1 s-1 for NAD+ (pH 8.0, 25°C, recombinant mutant D35G/L36T/T37K) [Bommareddy 2014b]; 10.36 mM-1 s-1 for NAD+ (pH 8.0, 25°C, recombinant mutant L36T) [Bommareddy 2014b]; 11.8 mM-1 s-1 for NAD+ (pH 8.0, 25°C, recombinant mutant D35G) [Bommareddy 2014b]; 27.3 mM-1 s-1 for NAD+ (pH 8.0, 25°C, recombinant mutant D35G/L36T/T37K/P192S) [Bommareddy 2014b]; 49.48 mM-1 s-1 for NAD+ (pH 8.0, 25°C, recombinant mutant D35G/L36T/P192S) [Bommareddy 2014b]; 134.375 mM-1 s-1 for NAD+ (pH 8.0, 25°C, recombinant wild-type enzyme) [Bommareddy 2014b]
Function in Corynebacterium glutamicum: physiological function (when endogenous phosphorylating NAD-dependent glyceraldehyde-3-phosphate dehydrogenase (GAPDH) of Corynebacterium glutamicum is replaced by nonphosphorylating NADP-dependent glyceraldehyde-3-phosphate dehydrogenase (GapN) from Clostridium acetobutylicum, this NADPH-generating glycolytic pathway does not allow for the growth of Corynebacterium glutamicum with glucose as the sole carbon source. Heterologous expression of udhA encoding soluble transhydrogenase from Escherichia coli partly restores growth) [Komati Reddy 2015]; physiological function (glyceraldehyde 3-phosphate dehydrogenase (GAPDH) is an enzyme that catalyzes an inevitable step in the central metabolism of most industrially important sugars such as glucose, fructose and sucrose. During the glycolysis of 1 mol glucose and 2 mol of NADH are generated at this enzymatic reaction with the oxidation of glyceraldehyde 3-phosphate to 1,3-bisphosphoglycerate) [Bommareddy 2014b]
Variants in Corynebacterium glutamicum: D35G (mutation enables GAPDH to accept both NAD and NADP) [Bommareddy 2014a]; D35G/L36R/P192S (mutant accepts both Nad AND nadp WITH SIMILAR EFFICINCY) [Bommareddy 2014a]; D35G/L36T/T37K (catalytic efficiency with NADP is about 10fold hihger than with NAD) [Bommareddy 2014a]; D35G/L36T/T37K/P192S (Mutant shows the highest catalytic efficiency with NADP while the catalytic efficiency with NAD also increases) [Bommareddy 2014a]; L36T (mutation enables GAPDH to accept both NAD and NADP) [Bommareddy 2014a]; D35G (site-directed mutagenesis, the mutant enzyme accepts both NAD+ and NADP+, the catalytic efficiency with NADP+ is 3fold lower than with NAD+) [Bommareddy 2014b]; D35G/L36R/P192S (site-directed mutagenesis, the mutant enzyme accepts both NAD+ and NADP+ with similar catalytic efficiency) [Bommareddy 2014b]; D35G/L36T/T37K (site-directed mutagenesis, introducing a third mutation T37K into the mutant D35G/L36T completely reverses the coenzyme specificity of the enzyme) [Bommareddy 2014b]; D35G/L36T/T37K/P192S (site-directed mutagenesis, the mutant shows high catalytic efficiency with NADP+ while the catalytic efficiency with NAD+ also increases. The replacement of Pro192 to Ser benefits the binding affinity of both NAD+ and NADP+) [Bommareddy 2014b]; L36T (site-directed mutagenesis, the mutant enzyme accepts both NAD+ and NADP+, the catalytic efficiency with NADP+ is lower than with NAD+) [Bommareddy 2014b]; the coenzyme specificity of GAPDH, EC 1.2.1.12, of Corynebacterium glutamicum is systematically manipulated by rational protein design and the effect of the manipulation for cellular metabolism and lysine production is evaluated. By a combinatorial modification of four key residues within the coenzyme binding sites, different GAPDH mutants with varied coenzyme specificity are constructed. While increasing the catalytic efficiency of GAPDH towards NADP+ enhances lysine production in all of the tested mutants, the most significant improvement of lysine production (about 60%) is achieved with the mutant showing similar preference towards both NAD+ and NADP+, EC 1.2.1.59 [Bommareddy 2014b]
pH optimum in Corynebacterium glutamicum: 8 (assay at) [Bommareddy 2014b]
Temperature optimum in Corynebacterium glutamicum: 25 °C (assay at) [Bommareddy 2014b]
Cloning in Corynebacterium glutamicum: expression in Escherichia coli [Bommareddy 2014a]; gene gapA, recombinant overexpression of wild-type and mutant enzymes in Escherichia coli strain BL21(DE3) [Bommareddy 2014b]
Application in Corynebacterium glutamicum: synthesis (generation of a de novo NADPH generation pathway by altering the coenzyme specificity of native NAD-dependent glyceraldehyde 3-phosphate dehydrogenase (GAPDH) to NADP, to produce additional NADPH in the glycolytic pathway. Increasing the catalytic efficiency of GAPDH towards NADP enhances lysine production in all of the tested mutants, the most significant improvement of lysine production (60%) is achieved with the mutant showing similar preference towards both NAD and NADP. There is no significant change of flux towards the pentose phosphate pathway and the increased lysine yield is mainly attributed to the NADPH generated by the mutated GAPDH) [Bommareddy 2014a]; synthesis (engineering the coenzyme specificity of (GAPDH) as a promising NADPH source is of interest for the metabolic engineering of NADPH-dependent bioproduction systems, e.g. for lysine production) [Bommareddy 2014b]
Names used in Corynebacterium glutamicum: GapA [Bommareddy 2014b]; GAPDH [Bommareddy 2014b]; glyceraldehyde 3-phosphate dehydrogenase [Bommareddy 2014b]; NAD-dependent glyceraldehyde 3-phosphate dehydrogenase [Bommareddy 2014b]

Protein in Leishmania mexicana: studied in [Kim 1998]; GAPG (Q27890) [Guido 2008]
Substrates and products in Leishmania mexicana: D-glyceraldehyde 3-phosphate + phosphate + NAD+ -> 3-phospho-D-glyceroyl phosphate + NADH [Kim 1998]; D-glyceraldehyde 3-phosphate + phosphate + NAD+ <=> 3-phospho-D-glyceroyl phosphate + NADH + H+ [Guido 2008]
Cofactors in Leishmania mexicana: NAD+ [Kim 1998]; NAD+ (dependent) [Guido 2008]
Inhibitors (-) in Leishmania mexicana: 2'-deoxy-2'-[(quinolin-7-ylcarbonyl)amino]adenosine [Guido 2008]; 2-(6-amino-2-methyl-9H-purin-9-yl)-5-(hydroxymethyl)tetrahydrofuran-3,4-diol [Guido 2008]; 2-(hydroxymethyl)-5-[6-[(2-methylphenyl)amino]-9H-purin-9-yl]tetrahydrofuran-3,4-diol [Guido 2008]; 2-(hydroxymethyl)-5-[6-[(3-methylbutyl)amino]-9H-purin-9-yl]tetrahydrofuran-3,4-diol [Guido 2008]; 2-(hydroxymethyl)-5-[6-[(3-methylphenyl)amino]-9H-purin-9-yl]tetrahydrofuran-3,4-diol [Guido 2008]; 2-methyl-9H-purin-6-amine [Guido 2008]; 2-[6-amino-8-(pyrimidin-2-ylsulfanyl)-9H-purin-9-yl]-5-(hydroxymethyl)tetrahydrofuran-3,4-diol [Guido 2008]; 2-[9-(2-deoxy-2-[[(2,4-dimethoxyphenyl)carbonyl]amino]pentofuranosyl)-9H-purin-6-yl]-2,3-dihydroisoquinoline [Guido 2008]; 5'-deoxy-5'-[(diphenylacetyl)amino]adenosine [Guido 2008]; 5'-deoxy-5'-[[(4'-ethylbiphenyl-4-yl)carbonyl]amino]adenosine [Guido 2008]; 9-(2-aminoethyl)-8-thiophen-2-yl-9H-purin-6-amine [Guido 2008]; 9-(2-deoxy-2-[[(2,4-dichlorophenyl)carbonyl]amino]pentofuranosyl)-N-(3-hydroxynaphthalen-1-yl)-9H-purin-6-amine [Guido 2008]; 9-(2-deoxy-2-[[(2,4-dichlorophenyl)carbonyl]amino]pentofuranosyl)-N-naphthalen-1-yl-9H-purin-6-amine [Guido 2008]; 9-(2-deoxy-2-[[(2,4-dichlorophenyl)carbonyl]amino]pentofuranosyl)-N-naphthalen-2-yl-9H-purin-6-amine [Guido 2008]; 9-(2-deoxy-2-[[(2,4-dihydroxyphenyl)carbonyl]amino]pentofuranosyl)-N-naphthalen-1-yl-9H-purin-6-amine [Guido 2008]; 9-(2-deoxy-2-[[(2,4-dimethoxyphenyl)carbonyl]amino]pentofuranosyl)-N-(3-hydroxynaphthalen-1-yl)-9H-purin-6-amine [Guido 2008]; 9-(2-deoxy-2-[[(2,4-dimethoxyphenyl)carbonyl]amino]pentofuranosyl)-N-naphthalen-1-yl-9H-purin-6-amine [Guido 2008]; 9-(2-deoxy-2-[[(2,4-dimethoxyphenyl)carbonyl]amino]pentofuranosyl)-N-naphthalen-2-yl-9H-purin-6-amine [Guido 2008]; 9-(2-deoxy-2-[[(2-hydroxy-3-methoxyphenyl)carbonyl]amino]pentofuranosyl)-9H-purin-6-amine [Guido 2008]; 9-(2-deoxy-2-[[(3,4-dihydroxyphenyl)carbonyl]amino]pentofuranosyl)-N-(naphthalen-1-ylmethyl)-9H-purin-6-amine [Guido 2008]; 9-(2-deoxy-2-[[(3,4-dimethoxyphenyl)carbonyl]amino]pentofuranosyl)-N-(naphthalen-1-ylmethyl)-9H-purin-6-amine [Guido 2008]; 9-(2-deoxy-2-[[(3,5-dihydroxyphenyl)carbonyl]amino]pentofuranosyl)-9H-purin-6-amine [Guido 2008]; 9-(2-deoxy-2-[[(3,5-dimethoxyphenyl)carbonyl]amino]pentofuranosyl)-N-(2-methylphenyl)-9H-purin-6-amine [Guido 2008]; 9-(2-deoxy-2-[[(3,5-dimethoxyphenyl)carbonyl]amino]pentofuranosyl)-N-(3-methylphenyl)-9H-purin-6-amine [Guido 2008]; 9-(2-deoxy-2-[[(3,5-dimethoxyphenyl)carbonyl]amino]pentofuranosyl)-N-phenyl-9H-purin-6-amine [Guido 2008]
Inhibitors (-) in Leishmania mexicana: 9-(2-deoxy-2-[[(3,5-dimethoxyphenyl)carbonyl]amino]pentofuranosyl)-N-[(3-methoxynaphthalen-1-yl)methyl]-9H-purin-6-amine [Guido 2008]; 9-(2-deoxy-2-[[(3-ethoxyphenyl)carbonyl]amino]pentofuranosyl)-9H-purin-6-amine [Guido 2008]; 9-(2-deoxy-2-[[(3-hydroxy-4-methoxyphenyl)carbonyl]amino]pentofuranosyl)-N-naphthalen-1-yl-9H-purin-6-amine [Guido 2008]; 9-(2-deoxy-2-[[(3-hydroxyphenyl)carbonyl]amino]pentofuranosyl)-9H-purin-6-amine [Guido 2008]; 9-(2-deoxy-2-[[(3-hydroxyphenyl)carbonyl]amino]pentofuranosyl)-N-(naphthalen-1-ylmethyl)-9H-purin-6-amine [Guido 2008]; 9-(2-deoxy-2-[[(3-hydroxyphenyl)carbonyl]amino]pentofuranosyl)-N-naphthalen-1-yl-9H-purin-6-amine [Guido 2008]; 9-(2-deoxy-2-[[(3-methoxyphenyl)carbonyl]amino]pentofuranosyl)-9H-purin-6-amine [Guido 2008]; 9-(2-deoxy-2-[[(3-methoxyphenyl)carbonyl]amino]pentofuranosyl)-N-(2-methoxyphenyl)-9H-purin-6-amine [Guido 2008]; 9-(2-deoxy-2-[[(3-methoxyphenyl)carbonyl]amino]pentofuranosyl)-N-phenyl-9H-purin-6-amine [Guido 2008]; 9-(2-deoxy-2-[[(3-methoxyphenyl)carbonyl]amino]pentofuranosyl)-N-[(7-methylnaphthalen-1-yl)methyl]-9H-purin-6-amine [Guido 2008]; 9-(2-deoxy-2-[[(4-heptylphenyl)carbonyl]amino]pentofuranosyl)-9H-purin-6-amine [Guido 2008]; 9-(2-deoxy-2-[[(4-hydroxy-3-methoxyphenyl)carbonyl]amino]pentofuranosyl)-9H-purin-6-amine [Guido 2008]; 9-(2-deoxy-2-[[(4-hydroxy-3-methoxyphenyl)carbonyl]amino]pentofuranosyl)-N-naphthalen-1-yl-9H-purin-6-amine [Guido 2008]; 9-(2-deoxy-2-[[(4-methoxyphenyl)carbonyl]amino]pentofuranosyl)-N-(1-phenylethyl)-9H-purin-6-amine [Guido 2008]; 9-(2-deoxy-2-[[(4-methoxyphenyl)carbonyl]amino]pentofuranosyl)-N-(2,5-dimethylphenyl)-9H-purin-6-amine [Guido 2008]; 9-(2-deoxy-2-[[(4-methoxyphenyl)carbonyl]amino]pentofuranosyl)-N-(3,4-dimethylphenyl)-9H-purin-6-amine [Guido 2008]; 9-(2-deoxy-2-[[(4-methoxyphenyl)carbonyl]amino]pentofuranosyl)-N-(3-hydroxynaphthalen-1-yl)-9H-purin-6-amine [Guido 2008]; 9-(2-[[(4-chlorophenyl)carbonyl]amino]-2-deoxypentofuranosyl)-N-(3-hydroxynaphthalen-1-yl)-9H-purin-6-amine [Guido 2008]; 9-(2-[[(4-chlorophenyl)carbonyl]amino]-2-deoxypentofuranosyl)-N-(naphthalen-1-ylmethyl)-9H-purin-6-amine [Guido 2008]; 9-(2-[[(4-chlorophenyl)carbonyl]amino]-2-deoxypentofuranosyl)-N-naphthalen-1-yl-9H-purin-6-amine [Guido 2008]; 9-[2-(benzylamino)ethyl]-8-thiophen-2-yl-9H-purin-6-amine [Guido 2008]; 9-[2-([[2,4-bis(acetyloxy)phenyl]carbonyl]amino)-2-deoxypentofuranosyl]-N-naphthalen-1-yl-9H-purin-6-amine [Guido 2008]; 9-[2-([[3,4-bis(acetyloxy)phenyl]carbonyl]amino)-2-deoxypentofuranosyl]-N-naphthalen-1-yl-9H-purin-6-amine [Guido 2008]
Inhibitors (-) in Leishmania mexicana: 9-[2-([[3-(acetyloxy)phenyl]carbonyl]amino)-2-deoxypentofuranosyl]-N-(naphthalen-1-ylmethyl)-9H-purin-6-amine [Guido 2008]; 9-[2-([[3-(acetyloxy)phenyl]carbonyl]amino)-2-deoxypentofuranosyl]-N-naphthalen-1-yl-9H-purin-6-amine [Guido 2008]; 9-[2-([[4-(acetyloxy)-3-methoxyphenyl]carbonyl]amino)-2-deoxypentofuranosyl]-N-(naphthalen-1-ylmethyl)-9H-purin-6-amine [Guido 2008]; 9-[2-deoxy-2-([[4-(dimethylamino)phenyl]carbonyl]amino)pentofuranosyl]-N-naphthalen-1-yl-9H-purin-6-amine [Guido 2008]; 9-[2-deoxy-2-[(phenylcarbonyl)amino]pentofuranosyl]-8-thiophen-2-yl-9H-purin-6-amine [Guido 2008]; N-(1,2,3,4-tetrahydronaphthalen-1-yl)adenosine [Guido 2008]; N-(2-[[2-(hydroxymethyl)phenyl]sulfanyl]phenyl)adenosine [Guido 2008]; N-(3-acetylnaphthalen-1-yl)-9-(2-deoxy-2-[[(2,4-dichlorophenyl)carbonyl]amino]pentofuranosyl)-9H-purin-6-amine [Guido 2008]; N-(3-acetylnaphthalen-1-yl)-9-(2-deoxy-2-[[(4-methoxyphenyl)carbonyl]amino]pentofuranosyl)-9H-purin-6-amine [Guido 2008]; N-(4-acetylnaphthalen-1-yl)-9-(2-deoxy-2-[[(4-methoxyphenyl)carbonyl]amino]pentofuranosyl)-9H-purin-6-amine [Guido 2008]; N-(4-acetylnaphthalen-1-yl)-9-[2-deoxy-2-([[4-(methylamino)phenyl]carbonyl]amino)pentofuranosyl]-9H-purin-6-amine [Guido 2008]; N-(diphenylmethyl)adenosine [Guido 2008]; N-(naphthalen-2-ylmethyl)-9-pentofuranosyl-9H-purin-6-amine [Guido 2008]; N-benzyl-9-(2-deoxy-2-[[(4-methoxyphenyl)carbonyl]amino]pentofuranosyl)-9H-purin-6-amine [Guido 2008]; N-cycloheptyladenosine [Guido 2008]; N-[2-(6-amino-8-bromo-9H-purin-9-yl)-4-hydroxy-5-(hydroxymethyl)tetrahydrofuran-3-yl]benzamide [Guido 2008]; N-[2-(6-amino-9H-purin-9-yl)-4-hydroxy-5-(hydroxymethyl)tetrahydrofuran-3-yl]-1H-benzimidazole-5-carboxamide [Guido 2008]; N-[2-(6-amino-9H-purin-9-yl)-4-hydroxy-5-(hydroxymethyl)tetrahydrofuran-3-yl]-3,4,5-trihydroxybenzamide [Guido 2008]; N-[2-(6-amino-9H-purin-9-yl)-4-hydroxy-5-(hydroxymethyl)tetrahydrofuran-3-yl]benzamide [Guido 2008]; N-[2-(6-amino-9H-purin-9-yl)-4-hydroxy-5-(hydroxymethyl)tetrahydrofuran-3-yl]thiophene-2-carboxamide [Guido 2008]; N-[2-(6-amino-9H-purin-9-yl)cyclopentyl]-3-bromobenzamide [Guido 2008]; N-[2-(6-amino-9H-purin-9-yl)ethyl]-4-methylbenzamide [Guido 2008]
Localisation in Leishmania mexicana: glycosome [Kim 1998]
Names used in Leishmania mexicana: D-glyceraldehyde-3-phosphate dehydrogenase [Guido 2008]; GAPDH [Guido 2008]

Protein in Saccharomyces cerevisiae: studied in [Watanabe 1991, Ashmarina 1982, Byers 1982, Ashmarina 1981, Holland 1979a, Holland 1979b, Harris 1976, Stallcup 1972, Mann 1979, Valadi 2004, Holtgrefe 2008, Linck 2014, Ringel 2013]; high-affnity cAMP-binding protein I and II [Brownlee 1980]; TDH3 (P00359) [Shen 2014]
Natural substrates and products in Saccharomyces cerevisiae: the isoproteins TLAb-a and TLAb-2 change depending on the cell growth phase, the carbon source and sodium chloride shock [Watanabe 1991]; high-affinity binding of cAMP to D-glyceraldehyde 3-phosphate dehydrogenase may significantly reduce intracellular cAMP [Brownlee 1980]; additional information; comment, then products: NADH-reductive stress in induces the expression of the minor isoform of glyceraldehyde-3-phosphate dehydrogenase, TDH1 (not stated) [Valadi 2004]; D-glyceraldehyde 3-phosphate + phosphate + NAD+ -> 3-phospho-D-glyceroyl phosphate + NADH + H+ [Shen 2014, Ringel 2013]
Substrates and products in Saccharomyces cerevisiae: 3-phospho-D-glyceroyl phosphate + NADH -> D-glyceraldehyde 3-phosphate + phosphate + NAD+ [Watanabe 1991]; D-glyceraldehyde 3-phosphate + phosphate + NAD+ -> 3-phospho-D-glyceroyl phosphate + NADH [Watanabe 1991, Ashmarina 1981, Brownlee 1980, Holland 1979a, Holland 1979b, Harris 1976, Stallcup 1972, Mann 1979]; 3-phospho-D-glyceroyl phosphate + NADH <=> D-glyceraldehyde 3-phosphate + phosphate + NAD+ [Ashmarina 1982, Byers 1982]; D-glyceraldehyde 3-phosphate + phosphate + NAD+ <=> 3-phospho-D-glyceroyl phosphate + NADH [Ashmarina 1982, Byers 1982, Linck 2014]; D-glyceraldehyde 3-phosphate + 3-acetylpyridine NAD+ + phosphate -> 3-phospho-D-glyceroyl phosphate + ? [Byers 1982]; D-glyceraldehyde 3-phosphate + arsenate + NAD+ => 3-phospho-D-glyceroyl arsenate + NADH [Byers 1982]; NADH-reductive stress in induces the expression of the minor isoform of glyceraldehyde-3-phosphate dehydrogenase, TDH1; products: (not stated) [Valadi 2004]; D-glyceraldehyde 3-phosphate + phosphate + NAD+ -> 3-phospho-D-glyceroyl phosphate + NADH + H+ [Holtgrefe 2008]
Cofactors in Saccharomyces cerevisiae: NAD+ [Watanabe 1991, Ashmarina 1981, Brownlee 1980, Holland 1979a, Holland 1979b, Harris 1976, Stallcup 1972, Mann 1979, Holtgrefe 2008, Ringel 2013]; NADH (cofactor) [Watanabe 1991, Ashmarina 1982, Byers 1982]; NAD+ (activity with D-glyceraldehyde 3-phosphate in presence of 0.0006-0.006 mM NAD+: activity of the monomeric form is negligible or absent, high activity of the tetramer. 0.02-0.06 mM NAD+: markedly higher catalytic activity of the monomer. 2 mM NAD+: specific activities of monomeric and tetrameric forms are similar and equal to 0.06 mM/min. Activity with 3-phospho-D-glyceroyl phosphate: activity of the monomer is considerably higher than that of the tetramer) [Ashmarina 1982]; 3-acetylpyridine-NAD+ [Byers 1982]; NAD+ (weak binding of NAD+ to the enzyme) [Byers 1982]; NAD+ (binding structure analysis: the NAD+ molecule inserts its pyrimidine ring into a narrow hydrophobic binding pocket on the positively charged surface of GAPDH3. The residues Asn7, Gly8, Phe9, Gly10, Asp33, Pro34, Phe35, The97, Gly98, and Phe100 tightly enclose the pyrimidine ring of NAD+. Because of a common adenine head, adenosine can also bind tightly to this hydrophobic binding pocket. There are two consecutive positively charged regions that contain an NAD+-binding site, one of which is located on each side of the tetramer) [Shen 2014]
Inhibitors (-) in Saccharomyces cerevisiae: anti-TLAb serum [Watanabe 1991]; pentalenolactone [Mann 1979]; glutathione (inactivation with 10 mM glutathione is reversible upon addition of 20 mM dithiothreitol) [Holtgrefe 2008]; S-nitrosoglutathione (inactivation with 0.5 mM S-nitrosoglutathione is reversible upon addition of 20 mM dithiothreitol) [Holtgrefe 2008]; NAD+ (NAD+ inhibition for GAPDH3 RNA binding capability, NAD+ inhibits the AUUUA binding. The inhibition effect is weaker for the 5-base substrate than for the 13-base substrate. RNA substrate binding needs to competitively displace the NAD+ molecules from the binding groove) [Shen 2014]
KM in Saccharomyces cerevisiae: 0.1 mM for NAD+ [Byers 1982]; 0.6 mM for D-glyceraldehyde 3-phosphate [Byers 1982]; 1.5 mM for phosphate [Byers 1982]; 0.25 mM for D-glyceraldehyde 3-phosphate (isoform TDH3, pH 8.5, 25°C) [Linck 2014]; 0.42 mM for D-glyceraldehyde 3-phosphate (isoform TDH2, pH 8.5, 25°C) [Linck 2014]; 0.86 mM for D-glyceraldehyde 3-phosphate (isoform TDH1, pH 8.5, 25°C) [Linck 2014]
kcat in Saccharomyces cerevisiae: 16.7 s-1 for D-glyceraldehyde 3-phosphate [Byers 1982]; 9.1 s-1 for D-glyceraldehyde 3-phosphate (isoform TDH3, pH 8.5, 25°C) [Linck 2014]; 16 s-1 for D-glyceraldehyde 3-phosphate (isoform TDH2, pH 8.5, 25°C) [Linck 2014]; 29 s-1 for D-glyceraldehyde 3-phosphate (isoform TDH1, pH 8.5, 25°C) [Linck 2014]
Specific activity in Saccharomyces cerevisiae: 100 µmol/min/mg (purified enzyme) [Holtgrefe 2008]
Function in Saccharomyces cerevisiae: physiological function (deletion mutants of isoforms TDH1, TDH2, TDH3 show decreased enzymic activity following the trend ?tdh3>?tdh2>?tdh1 in both YEPD or YEPE medium. TDH3 encodes the major GAPDH isoenzyme. The GAPDH total activity is significantly lower in all genotypes grown on ethanol in comparison with the activity on glucose. A downregulation of GAPDH activity does not contribute to improved performance of engineered Saccharomyces cerevisiae on pentose substrates) [Linck 2014]; physiological function (glyceraldehyde-3-phosphate dehydrogenase is an essential enzyme in the glycolytic pathway. GAPDH also displays a range of other functions unrelated to its glycolytic function. GAPDH is a 3'-AU-rich element-binding protein, it can selectively bind to AU-rich +element, RNA recognition mechanism, overview. NAD1 inhibition for GAPDH3 RNA binding capability indicates that GAPDH3 likely binds to the AU-rich or polyadenosine RNA substrates through its NAD+-binding domain in vitro) [Shen 2014]; malfunction (TDH3 deletion or overexpression does not affect overall cellular NAD+ levels, but affects nuclear NAD+ levels in yeast) [Ringel 2013]; physiological function (Tdh3, an NAD+-binding protein, influences nuclear NAD+ levels. Tdh3 links nuclear Sir2 with NAD+ from the cytoplasm) [Ringel 2013]
Localisation in Saccharomyces cerevisiae: cytosol [Holtgrefe 2008]; cytoplasm [Ringel 2013]; nucleus [Ringel 2013]
Variants in Saccharomyces cerevisiae: a downregulation of GAPDH activity does not contribute to improved performance of engineered Saccharomyces cerevisiae on pentose substrates [Linck 2014]; C150G (the Tdh3 mutation eliminates catalytic activity, the mutant is defective in silencing and deficient in NAD+ binding) [Ringel 2013]; nuclear export sequences are fused to the 3' end of gene TDH3 by transforming a DNA fragment with 3' homology to the TDH3 ORF, the nuclear export sequence, and an hphMX4 sequence into the appropriate yeast strain. Strains lacking both TDH3 and specific NAD+ biosynthetic genes are generated by crossing Dtdh3 strain YSH969 with selected strains from the yeast deletion collection. Identification of sporulation haploid strains [Ringel 2013]
Subunits in Saccharomyces cerevisiae: x * 36000, SDS-PAGE [Watanabe 1991]; subunit interactions are involved in regulation of activity [Ashmarina 1982]; tetramer (4 * 35000, SDS-PAGE) [Byers 1982]; immobilized enzyme can exist as a trimer [Ashmarina 1981]; tetramer (4 * 37000, SDS-PAGE) [Brownlee 1980]; homotetramer (SDS-PAGE and gel filtration) [Shen 2014]; quarternary structure analysis and comparisons, overview [Shen 2014]
Molecular weight in Saccharomyces cerevisiae: 36000 Da (x * 36000, SDS-PAGE) [Watanabe 1991]; 35000 Da (4 * 35000, SDS-PAGE) [Byers 1982]; 145000 Da (gel filtration) [Byers 1982]; 37000 Da (4 * 37000, SDS-PAGE) [Brownlee 1980]; 180000 Da (gel filtration) [Brownlee 1980]
pH optimum in Saccharomyces cerevisiae: 8.5 (phosphorolysis and arsenolysis) [Byers 1982]; 8.6 (assay at) [Shen 2014]
pH stability in Saccharomyces cerevisiae: 4.5-11 (rapid inactivation below pH 4.5 and above pH 11.0) [Byers 1982]; 8.5 (27°C, half-life: 2 days) [Byers 1982]
Thermal stability in Saccharomyces cerevisiae: 27 °C (pH 8.5, half-life: 2 days) [Byers 1982]; 50 °C (pH 7.5, half-life: 3 h) [Byers 1982]
Oxidation stability in Saccharomyces cerevisiae: stable after reactivation and desalting for at least 2 h when incubated in the presence of 20 mM dithiothreitol, but less stable when both, NAD+ and the reductant, are omitted in the pre-incubation assays, under this condition the enzymes seem to be very sensitive towards traces of oxygen in the media, but upon addition of 20 mM dithiothritol after 1 h, the full activity is restored [Holtgrefe 2008]
Crystal structure in Saccharomyces cerevisiae: purified apo-form GAPDH3, by vapor-diffusing method, mixing 10 mg/mL protein with a reservoir solution containing 12% (w/v) PEG 3350, 0.1 M sodium malonate, pH 4.0, 2 days, at 14°C, X-ray diffraction structure determination and analysis at 2.49 A resolution, modeling [Shen 2014]
Purification in Saccharomyces cerevisiae: isoenzyme TLAb-1 and TLAb-2 [Watanabe 1991]; high-affinity cAMP-binding protein I and II [Brownlee 1980]; ammonium sulfate precipitation and Q-Sepharose column chromatography [Holtgrefe 2008]
Names used in Saccharomyces cerevisiae: TDH1 [Valadi 2004, Linck 2014]; cytosolic NAD-dependent glyceraldehyde 3-P dehydrogenase [Holtgrefe 2008]; GAPDH [Holtgrefe 2008, Shen 2014]; TDH2 [Linck 2014]; TDH3 [Linck 2014, Ringel 2013]; GAPDH3 [Shen 2014]; glyceraldehyde-3-phosphate dehydrogenase [Shen 2014]; glyceraldehyde 3-phosphate dehydrogenase [Ringel 2013]

References:
[Watanabe 1991] Watanabe, Y.; Ikeuchi, Y.; Tamai, Y. Identification and characterization of a thermolabile antigen (TLAb, glyceraldehyde-3-phosphate dehydrogenase) in Saccharomyces cerevisiae (1991), Biotechnol. Appl. Biochem., 13, 269-276.
[Ashmarina 1982] Ashmarina, L.I.; Muronetz, V.I.; Nagradova, N.K. Evidence for a change in catalytic properties of glyceraldehyde 3-phosphate dehydrogenase monomers upon their association in a tetramer (1982), FEBS Lett., 144, 43-46.
[Byers 1982] Byers, L.D. Glyceraldehyde-3-phosphate dehydrogenase from yeast (1982), Methods Enzymol., 89, 326-335.
[Ashmarina 1981] Ashmarina, L.I.; Muronetz, V.I.; Nagradova, N.K. Immobilized D-glyceraldehyde-3-phosphate dehydrogenase can exist as a trimer (1981), FEBS Lett., 128, 22-26.
[Brownlee 1980] Brownlee, A.G.; Phillips, D.R.; Polya, G.M. Purification and characterization of two high-affinity (adenosine 3,5-monophosphate)-binding proteins from yeast. Identification as multiple forms of glyceraldehyde-3-phosphate dehydrogenase (1980), Eur. J. Biochem., 109, 39-49.
[Holland 1979a] Holland, M.J.; Holland, J.P. Isolation and characterization of a gene coding for glyceraldehyde-3-phosphate dehydrogenase from Saccharomyces cerevisiae (1979), J. Biol. Chem., 254, 5466-5474.
[Holland 1979b] Holland, M.J.; Holland, J.P.; Jackson, K.A. Cloning of yeast genes coding for glycolytic enzymes (1979), Methods Enzymol., 68, 408-419.
[Harris 1976] Harris, J.I.; Waters, M. Glyceraldehyde-3-phosphate dehydrogenase (1976), The Enzymes, 3rd Ed. (Boyer, P. D. , ed. ), 13, 1-49.
[Stallcup 1972] Stallcup, W.B.; Mockrin, S.C.; Koshland, D.E A rapid purification procedure for glyceraldehyde 3-phosphate dehydrogenase from Bakers yeast (1972), J. Biol. Chem., 247, 6277-6279.
[Kim 1998] Kim, H.; Hol, W.G.J. Crystal structure of Leishmania mexicana glycosomal glyceraldehyde-3-phosphate dehydrogenase in a new crystal form confirms the putative physiological active site structure (1998), J. Mol. Biol., 278, 5-11.
[Mann 1979] Mann, K.H.; Mecke, D. Inhibition of spinach glyceraldehyde-3-phosphate dehydrogenase by pentalenolactone (1979), Nature, 282, 535-536.
[Valadi 2004] Valadi, H.; Valadi, A.; Ansell, R.; Gustafsson, L.; Adler, L.; Norbeck, J.; Blomberg, A. NADH-reductive stress in Saccharomyces cerevisiae induces the expression of the minor isoform of glyceraldehyde-3-phosphate dehydrogenase (TDH1) (2004), Curr. Genet., 45, 90-95.
[Boulatnikov 2008] Boulatnikov, I.G.; Nadeau, O.W.; Daniels, P.J.; Sage, J.M.; Jeyasingham, M.D.; Villar, M.T.; Artigues, A.; Carlson, G.M. The regulatory beta subunit of phosphorylase kinase interacts with glyceraldehyde-3-phosphate dehydrogenase (2008), Biochemistry, 47, 7228-7236.
[Kuravsky 2007] Kuravsky, M.L.; Muronetz, V.I. Somatic and sperm-specific isoenzymes of glyceraldehyde-3-phosphate dehydrogenase: comparative analysis of primary structures and functional features (2007), Biochemistry, 72, 744-749.
[Shalova 2007] Shalova, I.N.; Cechalova, K.; Rehakova, Z.; Dimitrova, P.; Ognibene, E.; Caprioli, A.; Schmalhausen, E.V.; Muronetz, V.I.; Saso, L. Decrease of dehydrogenase activity of cerebral glyceraldehyde-3-phosphate dehydrogenase in different animal models of Alzheimers disease (2007), Biochim. Biophys. Acta, 1770, 826-832.
[Guido 2008] Guido, R.V.; Oliva, G.; Montanari, C.A.; Andricopulo, A.D. Structural basis for selective inhibition of trypanosomatid glyceraldehyde-3-phosphate dehydrogenase: molecular docking and 3D QSAR studies (2008), J. Chem. Inf. Model., 48, 918-929.
[Pretsch 2007] Pretsch, W.; Favor, J. Genetic, biochemical, and molecular characterization of nine glyceraldehyde-3-phosphate dehydrogenase mutants with reduced enzyme activity in Mus musculus (2007), Mamm. Genome, 18, 686-692.
[Holtgrefe 2008] Holtgrefe, S.; Gohlke, J.; Starmann, J.; Druce, S.; Klocke, S.; Altmann, B.; Wojtera, J.; Lindermayr, C.; Scheibe, R. Regulation of plant cytosolic glyceraldehyde 3-phosphate dehydrogenase isoforms by thiol modifications (2008), Physiol. Plant., 133, 211-228.
[Linck 2014] Linck, A.; Vu, X.K.; Essl, C.; Hiesl, C.; Boles, E.; Oreb, M. On the role of GAPDH isoenzymes during pentose fermentation in engineered Saccharomyces cerevisiae (2014), FEMS Yeast Res., 14, 389-398.
[Komati Reddy 2015] Komati Reddy, G.; Lindner, S.N.; Wendisch, V.F. Metabolic engineering of an ATP-neutral Embden-Meyerhof-Parnas pathway in Corynebacterium glutamicum: growth restoration by an adaptive point mutation in NADH dehydrogenase (2015), Appl. Environ. Microbiol., 81, 1996-2005.
[Bommareddy 2014a] Bommareddy, R.R.; Chen, Z.; Rappert, S.; Zeng, A.P. A de novo NADPH generation pathway for improving lysine production of Corynebacterium glutamicum by rational design of the coenzyme specificity of glyceraldehyde 3-phosphate dehydrogenase (2014), Metab. Eng., 25, 30-37.
[Bond 2017] Bond, S.T.; Howlett, K.F.; Kowalski, G.M.; Mason, S.; Connor, T.; Cooper, A.; Streltsov, V.; Bruce, C.R.; Walder, K.R.; McGee, S.L. Lysine post-translational modification of glyceraldehyde-3-phosphate dehydrogenase regulates hepatic and systemic metabolism (2017), FASEB J., 31, 2592-2602 .
[Shen 2014] Shen, H.; Wang, H.; Liu, Q.; Liu, H.; Teng, M.; Li, X. Structural insights into RNA recognition properties of glyceraldehyde-3-phosphate dehydrogenase 3 from Saccharomyces cerevisiae (2014), IUBMB Life, 66, 631-638 .
[Qvit 2016] Qvit, N.; Joshi, A.U.; Cunningham, A.D.; Ferreira, J.C.; Mochly-Rosen, D. Glyceraldehyde-3-phosphate dehydrogenase (GAPDH) protein-protein interaction inhibitor reveals a non-catalytic role for GAPDH oligomerization in cell death (2016), J. Biol. Chem., 291, 13608-13621 .
[Bommareddy 2014b] Bommareddy, R.R.; Chen, Z.; Rappert, S.; Zeng, A.P. A de novo NADPH generation pathway for improving lysine production of Corynebacterium glutamicum by rational design of the coenzyme specificity of glyceraldehyde 3-phosphate dehydrogenase (2014), Metab. Eng., 25, 30-37 .
[Danshina 2016] Danshina, P.; Qu, W.; Temple, B.; Rojas, R.; Miley, M.; Machius, M.; Betts, L.; OBrien, D. Structural analyses to identify selective inhibitors of glyceraldehyde 3-phosphate dehydrogenase-S, a sperm-specific glycolytic enzyme (2016), Mol. Hum. Reprod., 22, 410-426 .
[Ringel 2013] Ringel, A.E.; Ryznar, R.; Picariello, H.; Huang, K.L.; Lazarus, A.G.; Holmes, S.G. Yeast Tdh3 (glyceraldehyde 3-phosphate dehydrogenase) is a Sir2-interacting factor that regulates transcriptional silencing and rDNA recombination (2013), PLoS Genet., 9, e1003871 .
[Margaryan 2015] Margaryan, H.; Dorosh, A.; Capkova, J.; Manaskova-Postlerova, P.; Philimonenko, A.; Hozak, P.; Peknicova, J. Characterization and possible function of glyceraldehyde-3-phosphate dehydrogenase-spermatogenic protein GAPDHS in mammalian sperm (2015), Reprod. Biol. Endocrinol., 13, 15 .